Drug: Anagestone acetate (USAN)
KEGG drug D02932
Also called: Anatropin (TN)

[Properties]
* Formula: C24H36O3
* Exact mass: 372.2664
* Mol weight: 372.54

[Efficacy]
* Replenisher (progetin)

[Cross-references]
* CAS: 3137-73-3
* PubChem: 17397089
* LigandBox: D02932
* NIKKAJI: J7.684H
